Organism: Christiangramia forsetii (strain DSM 17595 / CGMCC 1.15422 / KT0803) (Gramella forsetii)

Sub-pathway: D-glyceraldehyde 3-phosphate and glycerone phosphate from D-glucose
Step 2 of 4: Glucose-6-phosphate isomerase, gene pgi (GFO_3166), UniProt A0M665, EC 5.3.1.9
  alpha-D-glucose 6-phosphate = beta-D-fructose 6-phosphate [RHEA:11816]
  Location: Cytoplasm
  Evidence for the pathway: by sequence model

Sub-pathway: pyruvate from D-glyceraldehyde 3-phosphate
Step 4 of 5: Enolase, gene eno (GFO_2809), UniProt A0M568, EC 4.2.1.11
  (2R)-2-phosphoglycerate = phosphoenolpyruvate + H2O [RHEA:10164]
  Cofactors: Mg(2+)
  Location: Cytoplasm. Secreted. Cell surface
  Evidence for the pathway: by sequence model

Pathway: glycolysis (carbohydrate degradation) in Christiangramia forsetii (strain DSM 17595 / CGMCC 1.15422 / KT0803) (Gramella forsetii).
